deoxynivalenol (part 3 of 3)
Mus musculus, Comparative Toxicogenomics Database, MeSH C007262

- SB 203580 inhibits the reaction [deoxynivalenol results in increased expression of PTGS2 mRNA] (PMID 12377986)
- SB 203580 inhibits the reaction [deoxynivalenol results in increased expression of PTGS2 protein] (PMID 12377986)
- SB 203580 inhibits the reaction [deoxynivalenol results in increased stability of PTGS2 mRNA] (PMID 12377986)
- [deoxynivalenol co-treated with fumonisin B1] results in increased expression of PYCARD mRNA (PMID 36309173)
- [deoxynivalenol co-treated with fumonisin B1] results in increased expression of PYCARD protein (PMID 36309173)
- N-(2-hydroxy-3-(2-cyano-3-chlorophenoxy)propyl)-1,1-dimethyl-2-(2-nephthyl)ethylamine inhibits the reaction [deoxynivalenol results in increased expression of PYY protein alternative form] (PMID 26979077)
- [Ruthenium Red co-treated with N-(2-hydroxy-3-(2-cyano-3-chlorophenoxy)propyl)-1,1-dimethyl-2-(2-nephthyl)ethylamine] inhibits the reaction [deoxynivalenol results in increased expression of PYY protein alternative form] (PMID 26979077)
- Ruthenium Red inhibits the reaction [deoxynivalenol results in increased expression of PYY protein alternative form] (PMID 26979077)
- 4-amino-5-(4-methylphenyl)-7-(tert-butyl)pyrazolo(3,4-d)pyrimidine inhibits the reaction [deoxynivalenol results in increased activity of REL protein] (PMID 15772366)
- Docosahexaenoic Acids inhibits the reaction [deoxynivalenol results in increased phosphorylation of RELA protein] (PMID 16424113)
- lauric acid inhibits the reaction [deoxynivalenol results in decreased phosphorylation of RPS6 protein] (PMID 34506767)
- 4-amino-5-(4-methylphenyl)-7-(tert-butyl)pyrazolo(3,4-d)pyrimidine inhibits the reaction [deoxynivalenol results in increased phosphorylation of RPS6KA1 protein] (PMID 15772366)
- deoxynivalenol results in increased phosphorylation of and results in increased activity of RPS6KA1 protein (PMID 15976193)
- lauric acid inhibits the reaction [deoxynivalenol results in decreased phosphorylation of RPS6KB1 protein] (PMID 34506767)
- deoxynivalenol inhibits the reaction [Antigens results in increased expression of SOCS1 mRNA] (PMID 28935500)
- deoxynivalenol inhibits the reaction [Antigens results in increased expression of SOCS2 mRNA] (PMID 28935500)
- Curcumin inhibits the reaction [deoxynivalenol results in decreased expression of SOD1 mRNA] (PMID 35817260)
- [Colforsin co-treated with deoxynivalenol] results in increased expression of STAR mRNA (PMID 26783879)
- alpha-cyano-(3,4-dihydroxy)-N-benzylcinnamide inhibits the reaction [deoxynivalenol results in increased expression of STAT1 mRNA] (PMID 22454431)
- alpha-cyano-(3,4-dihydroxy)-N-benzylcinnamide inhibits the reaction [deoxynivalenol results in increased phosphorylation of STAT1 protein] (PMID 22454431)
- [deoxynivalenol results in increased susceptibility to Antigens] which results in increased expression of STAT1 mRNA (PMID 28935500)
- stattic inhibits the reaction [deoxynivalenol results in increased expression of STAT1 mRNA] (PMID 22454431)
- stattic inhibits the reaction [deoxynivalenol results in increased phosphorylation of STAT1 protein] (PMID 22454431)
- alpha-cyano-(3,4-dihydroxy)-N-benzylcinnamide inhibits the reaction [deoxynivalenol results in increased expression of STAT3 mRNA] (PMID 22454431)
- alpha-cyano-(3,4-dihydroxy)-N-benzylcinnamide inhibits the reaction [deoxynivalenol results in increased phosphorylation of STAT3 protein] (PMID 22454431)
- stattic inhibits the reaction [deoxynivalenol results in increased expression of STAT3 mRNA] (PMID 22454431)
- stattic inhibits the reaction [deoxynivalenol results in increased phosphorylation of STAT3 protein] (PMID 22454431)
- [deoxynivalenol results in increased susceptibility to Antigens] which results in increased expression of STAT4 mRNA (PMID 28935500)
- deoxynivalenol promotes the reaction [Lipopolysaccharides results in increased expression of TGFB1 mRNA] (PMID 14644621)
- deoxynivalenol promotes the reaction [Lipopolysaccharides results in increased expression of TGFB3 mRNA] (PMID 14644621)
- 2-methyl-2H-pyrazole-3-carboxylic acid (2-methyl-4-o-tolylazophenyl)amide promotes the reaction [sodium arsenite promotes the reaction [deoxynivalenol results in decreased expression of TJP1 mRNA]] (PMID 35381244)
- 6-formylindolo(3,2-b)carbazole inhibits the reaction [sodium arsenite promotes the reaction [deoxynivalenol results in decreased expression of TJP1 mRNA]] (PMID 35381244)
- 6-formylindolo(3,2-b)carbazole inhibits the reaction [sodium arsenite promotes the reaction [deoxynivalenol results in decreased expression of TJP1 protein]] (PMID 35381244)
- Curcumin inhibits the reaction [deoxynivalenol results in decreased expression of and affects the localization of TJP1 protein] (PMID 35817260)
- Curcumin inhibits the reaction [deoxynivalenol results in decreased expression of TJP1 mRNA] (PMID 35817260)
- deoxynivalenol results in decreased expression of and affects the localization of TJP1 protein (PMID 35817260)
- lauric acid inhibits the reaction [deoxynivalenol results in decreased expression of TJP1 protein] (PMID 34506767)
- sodium arsenite promotes the reaction [deoxynivalenol results in decreased expression of TJP1 mRNA] (PMID 35381244)
- sodium arsenite promotes the reaction [deoxynivalenol results in decreased expression of TJP1 protein] (PMID 35381244)
- 2-(2-amino-3-methoxyphenyl)-4H-1-benzopyran-4-one inhibits the reaction [deoxynivalenol promotes the reaction [Lipopolysaccharides results in increased expression of TNF mRNA]] (PMID 14644621)
- 2-(2-amino-3-methoxyphenyl)-4H-1-benzopyran-4-one inhibits the reaction [deoxynivalenol promotes the reaction [Lipopolysaccharides results in increased secretion of TNF protein]] (PMID 14644621)
- 2-(2-amino-3-methoxyphenyl)-4H-1-benzopyran-4-one inhibits the reaction [deoxynivalenol results in increased expression of TNF mRNA] (PMID 14644621)
- 2-(2-amino-3-methoxyphenyl)-4H-1-benzopyran-4-one inhibits the reaction [deoxynivalenol results in increased secretion of TNF protein] (PMID 14644621)
- 2-methyl-2H-pyrazole-3-carboxylic acid (2-methyl-4-o-tolylazophenyl)amide promotes the reaction [sodium arsenite promotes the reaction [deoxynivalenol results in increased expression of TNF mRNA]] (PMID 35381244)
- 4-amino-5-(4-methylphenyl)-7-(tert-butyl)pyrazolo(3,4-d)pyrimidine inhibits the reaction [deoxynivalenol results in increased expression of TNF protein] (PMID 15772366)
- 6-formylindolo(3,2-b)carbazole inhibits the reaction [sodium arsenite promotes the reaction [deoxynivalenol results in increased expression of TNF mRNA]] (PMID 35381244)
- alpha-cyano-(3,4-dihydroxy)-N-benzylcinnamide inhibits the reaction [deoxynivalenol results in increased expression of TNF mRNA] (PMID 22454431)
- benzoylcarbonyl-aspartyl-glutamyl-valyl-aspartyl-fluoromethyl ketone inhibits the reaction [deoxynivalenol results in increased expression of TNF mRNA] (PMID 35925383)
- Celecoxib inhibits the reaction [deoxynivalenol results in increased expression of TNF protein] (PMID 32416088)
- Curcumin inhibits the reaction [deoxynivalenol results in increased expression of TNF mRNA] (PMID 35817260)
- [deoxynivalenol co-treated with Aflatoxin B1] results in decreased expression of TNF mRNA (PMID 38763499)
- deoxynivalenol promotes the reaction [Lipopolysaccharides results in increased expression of TNF mRNA] (PMID 10344227, 14644621, 16687389)
- deoxynivalenol promotes the reaction [Lipopolysaccharides results in increased secretion of TNF protein] (PMID 11295263, 14644621)
- [deoxynivalenol results in increased susceptibility to Antigens] which results in increased expression of TNF protein (PMID 28935500)
- Dichlororibofuranosylbenzimidazole inhibits the reaction [deoxynivalenol promotes the reaction [Lipopolysaccharides results in increased secretion of TNF protein]] (PMID 11295263)
- [Lipopolysaccharides co-treated with deoxynivalenol] results in increased expression of TNF protein (PMID 10344227, 11922776, 28935500)
- Lipopolysaccharides promotes the reaction [deoxynivalenol results in increased expression of TNF mRNA] (PMID 16009389, 16687389)
- Lipopolysaccharides promotes the reaction [deoxynivalenol results in increased expression of TNF protein] (PMID 16009389)
- Poly I-C promotes the reaction [deoxynivalenol results in increased expression of TNF mRNA] (PMID 16687389)
- pyrazolanthrone inhibits the reaction [deoxynivalenol promotes the reaction [Lipopolysaccharides results in increased expression of TNF mRNA]] (PMID 14644621)
- resiquimod promotes the reaction [deoxynivalenol results in increased expression of TNF mRNA] (PMID 16687389)
- Rolipram inhibits the reaction [[Lipopolysaccharides co-treated with deoxynivalenol] results in increased expression of TNF protein] (PMID 11922776)
- SB 203580 inhibits the reaction [deoxynivalenol promotes the reaction [Lipopolysaccharides results in increased expression of TNF mRNA]] (PMID 14644621)
- SB 203580 inhibits the reaction [deoxynivalenol promotes the reaction [Lipopolysaccharides results in increased secretion of TNF protein]] (PMID 14644621)
- SB 203580 inhibits the reaction [deoxynivalenol results in increased expression of TNF mRNA] (PMID 14644621)
- SB 203580 inhibits the reaction [deoxynivalenol results in increased secretion of TNF protein] (PMID 14644621)
- sodium arsenite promotes the reaction [deoxynivalenol results in increased expression of TNF mRNA] (PMID 35381244)
- stattic inhibits the reaction [deoxynivalenol results in increased expression of TNF mRNA] (PMID 22454431)
- Zymosan promotes the reaction [deoxynivalenol results in increased expression of TNF mRNA] (PMID 16687389)
- [pifithrin results in decreased activity of TP53 protein] which results in decreased susceptibility to deoxynivalenol (PMID 22491426)
- Curcumin inhibits the reaction [deoxynivalenol results in increased expression of TRP53 protein] (PMID 35817260)
- deoxynivalenol results in increased phosphorylation of and results in increased activity of TRP53 protein (PMID 15976193)
- pifithrin inhibits the reaction [deoxynivalenol results in increased phosphorylation of and results in increased activity of TRP53 protein] (PMID 15976193)
- SB 203580 inhibits the reaction [deoxynivalenol results in increased phosphorylation of and results in increased activity of TRP53 protein] (PMID 15976193)
- deoxynivalenol promotes the reaction [Antigens, Dermatophagoides results in increased expression of TSLP protein] (PMID 33170220)
- lauric acid inhibits the reaction [deoxynivalenol results in decreased expression of VIL1 protein] (PMID 34506767)
- [Tetradecanoylphorbol Acetate co-treated with Ionomycin] promotes the reaction [deoxynivalenol results in decreased expression of ZEB1 protein] (PMID 11893416)

Effects on cell and tissue processes:
- deoxynivalenol results in decreased adult feeding behavior (PMID 34506767)
- lauric acid inhibits the reaction [deoxynivalenol results in decreased adult feeding behavior] (PMID 34506767)
- deoxynivalenol results in increased alkaline phosphatase activity, in Serum (PMID 34400200)
- [[deoxynivalenol co-treated with Aflatoxin B1] results in increased necrotic cell death] which results in increased apoptotic chromosome condensation, in Spleen (PMID 38763499)
- [deoxynivalenol co-treated with Aflatoxin B1] results in increased apoptotic process, in Spleen (PMID 38763499)
- [deoxynivalenol results in decreased expression of and results in increased cleavage of PARP1 protein] which results in increased apoptotic process, in Liver (PMID 35925383)
- deoxynivalenol results in increased apoptotic process, in Macrophages, Cell Line (PMID 27350164)
- deoxynivalenol results in increased apoptotic process, in Jejunum (PMID 34506767)
- lauric acid inhibits the reaction [deoxynivalenol results in increased apoptotic process], in Jejunum (PMID 34506767)
- [Selenomethionine co-treated with deoxynivalenol] affects arachidonic acid metabolic process, in Liver (PMID 38040082)
- deoxynivalenol promotes the reaction [Antigens, Dermatophagoides results in increased B cell chemotaxis], in Lymph Nodes, B-Lymphocytes (PMID 33170220)
- 2-(2-amino-3-methoxyphenyl)-4H-1-benzopyran-4-one inhibits the reaction [deoxynivalenol results in increased cell population proliferation], in Skin (PMID 24937323)
- Celecoxib inhibits the reaction [deoxynivalenol results in increased cell population proliferation], in Skin (PMID 32416088)
- deoxynivalenol results in decreased cell population proliferation, in Leydig Cells, Cell Line, Tumor (PMID 26783879)
- deoxynivalenol results in decreased cell population proliferation, in Macrophages, Cell Line (PMID 27350164)
- deoxynivalenol results in increased cell population proliferation, in Skin (PMID 24937323, 32416088)
- pyrazolanthrone inhibits the reaction [deoxynivalenol results in increased cell population proliferation], in Skin (PMID 24937323)
- sesamin inhibits the reaction [deoxynivalenol results in decreased cell population proliferation], in Leydig Cells, Cell Line, Tumor (PMID 26783879)
- [Vitamin E co-treated with sesamin] inhibits the reaction [deoxynivalenol results in decreased cell population proliferation], in Leydig Cells, Cell Line, Tumor (PMID 26783879)
- Curcumin inhibits the reaction [deoxynivalenol results in decreased cell redox homeostasis], in Jejunum (PMID 35817260)
- Curcumin inhibits the reaction [[deoxynivalenol results in decreased cell redox homeostasis] which results in decreased abundance of Antioxidants], in Jejunum (PMID 35817260)
- deoxynivalenol results in decreased cell redox homeostasis, in Jejunum (PMID 35817260)
- [deoxynivalenol results in decreased cell redox homeostasis] which results in decreased abundance of Antioxidants, in Jejunum (PMID 35817260)
- [Selenomethionine co-treated with deoxynivalenol] affects cell redox homeostasis, in Liver (PMID 38040082)
- deoxynivalenol results in increased collagen fibril organization, in Liver (PMID 35925383)
- Curcumin inhibits the reaction [deoxynivalenol results in increased DNA modification], in Jejunum (PMID 35817260)
- Curcumin inhibits the reaction [[deoxynivalenol results in increased DNA modification] which results in increased abundance of 8-Hydroxy-2'-Deoxyguanosine], in Jejunum (PMID 35817260)
- deoxynivalenol results in increased DNA modification, in Jejunum (PMID 35817260)
- [deoxynivalenol results in increased DNA modification] which results in increased abundance of 8-Hydroxy-2'-Deoxyguanosine, in Jejunum (PMID 35817260)
- Celecoxib inhibits the reaction [deoxynivalenol results in increased DNA replication], in Skin (PMID 32416088)
- deoxynivalenol results in increased DNA replication, in Skin (PMID 32416088)
- Curcumin inhibits the reaction [deoxynivalenol results in decreased epithelial cell-cell adhesion], in Jejunum (PMID 35817260)
- deoxynivalenol results in decreased epithelial cell-cell adhesion, in Jejunum (PMID 35817260)
- deoxynivalenol results in decreased establishment of endothelial intestinal barrier, in Jejunum (PMID 34506767)
- lauric acid inhibits the reaction [deoxynivalenol results in decreased establishment of endothelial intestinal barrier], in Jejunum (PMID 34506767)
- deoxynivalenol results in decreased glutathione peroxidase activity, in Liver (PMID 34400200)
- deoxynivalenol promotes the reaction [Antigens, Dermatophagoides results in increased helper T cell extravasation], in Lymph Nodes, T-Lymphocytes, Helper-Inducer (PMID 33170220)
- deoxynivalenol results in increased host-mediated regulation of intestinal microbiota composition, in Feces (PMID 31034930)
- deoxynivalenol results in increased host-mediated regulation of intestinal microbiota composition, in Cecum (PMID 30981666)
- HMOX1 protein affects the reaction [deoxynivalenol results in increased host-mediated regulation of intestinal microbiota composition], in Feces (PMID 31034930)
- [[deoxynivalenol co-treated with Aflatoxin B1] affects immunoglobulin production] which results in decreased IgA immunoglobulin complex, circulating, in Serum (PMID 38763499)
- [[deoxynivalenol co-treated with Aflatoxin B1] affects immunoglobulin production] which results in decreased IgG immunoglobulin complex, circulating, in Serum (PMID 38763499)
- [deoxynivalenol co-treated with Aflatoxin B1] affects immunoglobulin production, in Serum (PMID 38763499)
- Celecoxib inhibits the reaction [deoxynivalenol results in increased inflammatory response], in Skin (PMID 32416088)
- deoxynivalenol results in increased inflammatory response, in Skin (PMID 32416088)
- deoxynivalenol results in increased inflammatory response, in Liver (PMID 34400200)
- Curcumin inhibits the reaction [deoxynivalenol results in decreased intestinal epithelial structure maintenance], in Jejunum (PMID 35817260)
- Curcumin inhibits the reaction [[deoxynivalenol results in decreased intestinal epithelial structure maintenance] which results in increased transepithelial transport], in Jejunum (PMID 35817260)
- deoxynivalenol results in decreased intestinal epithelial structure maintenance, in Jejunum (PMID 35817260)
- [deoxynivalenol results in decreased intestinal epithelial structure maintenance] which results in increased transepithelial transport, in Jejunum (PMID 35817260)
- [deoxynivalenol results in decreased stem cell differentiation] which affects intestinal stem cell homeostasis, in Jejunum (PMID 34506767)
- lauric acid inhibits the reaction [[deoxynivalenol results in decreased stem cell differentiation] which affects intestinal stem cell homeostasis], in Jejunum (PMID 34506767)
- acetyl-aspartyl-glutamyl-valyl-aspartal inhibits the reaction [deoxynivalenol results in increased L-aspartate:2-oxoglutarate aminotransferase activity], in Serum (PMID 35925383)
- benzoylcarbonyl-aspartyl-glutamyl-valyl-aspartyl-fluoromethyl ketone inhibits the reaction [deoxynivalenol results in increased L-aspartate:2-oxoglutarate aminotransferase activity], in Serum (PMID 35925383)
- deoxynivalenol results in increased L-aspartate:2-oxoglutarate aminotransferase activity, in Serum (PMID 34400200, 35925383)
- benzoylcarbonyl-aspartyl-glutamyl-valyl-aspartyl-fluoromethyl ketone inhibits the reaction [deoxynivalenol results in increased lipid droplet formation], in Liver (PMID 35925383)
- deoxynivalenol results in increased lipid droplet formation, in Liver (PMID 35925383)
- deoxynivalenol results in increased lipid import into cell, in Liver (PMID 38040082)
- Selenomethionine inhibits the reaction [deoxynivalenol results in increased lipid import into cell], in Liver (PMID 38040082)
- Curcumin inhibits the reaction [deoxynivalenol results in increased lipid oxidation], in Jejunum (PMID 35817260)
- Curcumin inhibits the reaction [[deoxynivalenol results in increased lipid oxidation] which results in increased abundance of Malondialdehyde], in Jejunum (PMID 35817260)
- deoxynivalenol results in increased lipid oxidation, in Jejunum (PMID 35817260)
- [deoxynivalenol results in increased lipid oxidation] which results in increased abundance of Malondialdehyde, in Jejunum (PMID 35817260)
- deoxynivalenol results in increased macrophage migration, in Liver (PMID 35925383)
- Curcumin inhibits the reaction [deoxynivalenol results in decreased mitochondrion organization], in Jejunum (PMID 35817260)
- deoxynivalenol results in decreased mitochondrion organization, in Jejunum (PMID 35817260)
- [deoxynivalenol co-treated with Aflatoxin B1] results in increased necrotic cell death, in Spleen (PMID 38763499)
- Curcumin inhibits the reaction [deoxynivalenol results in increased negative regulation of eating behavior], in Digestive System (PMID 35817260)
- deoxynivalenol results in increased negative regulation of eating behavior (PMID 25787141)
- deoxynivalenol results in increased negative regulation of eating behavior, in Digestive System (PMID 35817260)
- [Selenomethionine co-treated with deoxynivalenol] results in increased negative regulation of lipid catabolic process, in Liver (PMID 38040082)
- Curcumin inhibits the reaction [deoxynivalenol results in increased negative regulation of multicellular organism growth], in Body Regions (PMID 35817260)
- deoxynivalenol results in increased negative regulation of multicellular organism growth, in Body Regions (PMID 35817260)
- Curcumin inhibits the reaction [deoxynivalenol results in increased negative regulation of protein localization to nucleus], in Jejunum (PMID 35817260)
- Curcumin inhibits the reaction [[deoxynivalenol results in increased negative regulation of protein localization to nucleus] which affects the localization of NFE2L2 protein], in Jejunum (PMID 35817260)
- deoxynivalenol results in increased negative regulation of protein localization to nucleus, in Jejunum (PMID 35817260)
- [deoxynivalenol results in increased negative regulation of protein localization to nucleus] which affects the localization of NFE2L2 protein, in Jejunum (PMID 35817260)
- deoxynivalenol promotes the reaction [Antigens, Dermatophagoides results in increased positive regulation of acute inflammatory response to antigenic stimulus], in Serum, Lung, Lymph Nodes (PMID 33170220)
- Curcumin inhibits the reaction [deoxynivalenol results in increased positive regulation of apoptotic process], in Jejunum (PMID 35817260)
- deoxynivalenol results in increased positive regulation of apoptotic process, in Jejunum (PMID 35817260)
- alpha-cyano-(3,4-dihydroxy)-N-benzylcinnamide inhibits the reaction [deoxynivalenol promotes the reaction [IL10 protein results in increased positive regulation of cell migration]], in Macrophages, Cell Line, Tumor (PMID 38432439)
- deoxynivalenol promotes the reaction [IL10 protein results in increased positive regulation of cell migration], in Macrophages, Cell Line, Tumor (PMID 38432439)
- deoxynivalenol results in increased positive regulation of cellular extravasation, in Liver, Leukocytes (PMID 31034930)
- HMOX1 protein inhibits the reaction [deoxynivalenol results in increased positive regulation of cellular extravasation], in Liver, Leukocytes (PMID 31034930)
- [Lipopolysaccharides co-treated with deoxynivalenol] results in increased positive regulation of cytokine production, in RAW 264.7 Cells (PMID 28935500)
- [[Lipopolysaccharides co-treated with deoxynivalenol] results in increased positive regulation of cytokine production] which results in increased expression of IFNG protein, in CD4-Positive T-Lymphocytes, Cells, Cultured (PMID 28935500)
- [[Lipopolysaccharides co-treated with deoxynivalenol] results in increased positive regulation of cytokine production] which results in increased expression of IL17A protein, in CD4-Positive T-Lymphocytes, Cells, Cultured (PMID 28935500)
- deoxynivalenol promotes the reaction [Antigens, Dermatophagoides results in increased positive regulation of cytokine production involved in inflammatory response], in Lymph Nodes (PMID 33170220)
- deoxynivalenol promotes the reaction [Antigens, Dermatophagoides results in increased positive regulation of dendritic cell chemotaxis], in Lymph Nodes, Dendritic Cells (PMID 33170220)
- deoxynivalenol promotes the reaction [Antigens, Dermatophagoides results in increased positive regulation of eosinophil extravasation], in Lung, Eosinophils (PMID 33170220)
- deoxynivalenol promotes the reaction [Antigens, Dermatophagoides results in increased positive regulation of immunoglobulin production], in Serum (PMID 33170220)
- [deoxynivalenol results in increased susceptibility to Antigens] which results in increased positive regulation of immunoglobulin production, in Blood (PMID 28935500)
- deoxynivalenol promotes the reaction [Antigens, Dermatophagoides results in increased positive regulation of macrophage chemotaxis], in Lung, Macrophages (PMID 33170220)
- deoxynivalenol promotes the reaction [Antigens, Dermatophagoides results in increased positive regulation of neutrophil extravasation], in Lung, Neutrophils (PMID 33170220)
- alpha-cyano-(3,4-dihydroxy)-N-benzylcinnamide inhibits the reaction [deoxynivalenol promotes the reaction [IL10 protein results in increased positive regulation of phagocytosis]], in Macrophages, Cell Line, Tumor (PMID 38432439)
- deoxynivalenol promotes the reaction [IL10 protein results in increased positive regulation of phagocytosis], in Macrophages, Cell Line, Tumor (PMID 38432439)
- Curcumin inhibits the reaction [deoxynivalenol results in increased positive regulation of protein localization to nucleus], in Jejunum (PMID 35817260)
- Curcumin inhibits the reaction [[deoxynivalenol results in increased positive regulation of protein localization to nucleus] which affects the localization of RELA protein], in Jejunum (PMID 35817260)
- deoxynivalenol results in increased positive regulation of protein localization to nucleus, in Jejunum (PMID 35817260)
- [deoxynivalenol results in increased positive regulation of protein localization to nucleus] which affects the localization of RELA protein, in Jejunum (PMID 35817260)
- Curcumin inhibits the reaction [deoxynivalenol results in increased positive regulation of reactive oxygen species biosynthetic process], in Jejunum (PMID 35817260)
- deoxynivalenol results in increased positive regulation of reactive oxygen species biosynthetic process, in Jejunum (PMID 35817260)
- Curcumin inhibits the reaction [deoxynivalenol results in increased positive regulation of release of cytochrome c from mitochondria], in Jejunum (PMID 35817260)
- deoxynivalenol results in increased positive regulation of release of cytochrome c from mitochondria, in Jejunum (PMID 35817260)
- deoxynivalenol results in increased positive regulation of T-helper 17 cell differentiation, in Spleen, CD4-Positive T-Lymphocytes (PMID 28935500)
- deoxynivalenol results in increased positive regulation of T-helper 1 cell differentiation, in Spleen, CD4-Positive T-Lymphocytes (PMID 28935500)
- Celecoxib inhibits the reaction [[deoxynivalenol affects prostaglandin metabolic process] which results in increased abundance of Dinoprostone], in Skin (PMID 32416088)
- deoxynivalenol affects prostaglandin metabolic process, in Skin (PMID 32416088)
- [deoxynivalenol affects prostaglandin metabolic process] which results in increased abundance of Dinoprostone, in Skin (PMID 32416088)
- [Selenomethionine co-treated with deoxynivalenol] affects protein digestion, in Liver (PMID 38040082)
- [deoxynivalenol results in increased expression of and results in increased cleavage of GSDME protein] which results in increased pyroptosis, in Liver (PMID 35925383)
- deoxynivalenol results in increased reactive oxygen species biosynthetic process, in Leydig Cells, Cell Line, Tumor (PMID 26783879)
- [sesamin co-treated with Vitamin E] inhibits the reaction [deoxynivalenol results in increased reactive oxygen species biosynthetic process], in Leydig Cells, Cell Line, Tumor (PMID 26783879)
- sesamin inhibits the reaction [deoxynivalenol results in increased reactive oxygen species biosynthetic process], in Leydig Cells, Cell Line, Tumor (PMID 26783879)
- Vitamin E inhibits the reaction [deoxynivalenol results in increased reactive oxygen species biosynthetic process], in Leydig Cells, Cell Line, Tumor (PMID 26783879)
- [Selenomethionine co-treated with deoxynivalenol] affects regulation of gluconeogenesis, in Liver (PMID 38040082)
- [Selenomethionine co-treated with deoxynivalenol] affects regulation of glycolytic process, in Liver (PMID 38040082)
- deoxynivalenol results in decreased stem cell differentiation, in Jejunum (PMID 34506767)
- deoxynivalenol results in increased T cell extravasation, in Liver (PMID 36602574)
- Curcumin inhibits the reaction [deoxynivalenol results in decreased tight junction organization], in Jejunum (PMID 35817260)
- deoxynivalenol results in decreased tight junction organization, in Jejunum (PMID 35817260)
